Mechanism diagram of Beta-amyloid-induced activation of the MAPK signaling pathway and neuroinflammatory response in BV2 microglia (300 dpi
Research progress on plant-derived natural compounds regulating the MAPK signaling pathway for the prevention and therapy of Alzheimer’s disease. Xinyue Zhang, et al. Front Pharmacol. 2025;16(NA). PMC12518998, F1

Mechanism diagram of β-amyloid-induced activation of the MAPK signaling pathway and neuroinflammatory response in BV2 microglia (300 dpi.Thanks for Figdraw)

Possible Homo sapiens genes, matched automatically to the figure's text: EGF, CDC42, NLRP3, MT-CO2
